EC 1.14.20.9: L-tyrosine isonitrile desaturase (BRENDA)
Synonyms: PAK_03057, pvcB
MetaCyc pathways: paerucumarin biosynthesis

Zhu, J.; Lippa, G.; Gulick, A.; Tipton, P. Examining reaction specificity in PvcB, a source of diversity in isonitrile-containing natural products (2015), Biochemistry, 54, 2659-2669 .
Organisms: Erwinia amylovora, Erwinia amylovora CFBP1430, Pseudomonas aeruginosa, Pseudomonas aeruginosa PAK
Protein: pvcB (D4I2N1) [Erwinia amylovora, Erwinia amylovora CFBP1430]; pvcB (A0A0M3KL23) [Pseudomonas aeruginosa, Pseudomonas aeruginosa PAK]
Substrates and products: (2S)-3-(4-hydroxyphenyl)-2-isocyanopropanoate + 2-oxoglutarate + O2 -> (2E)-3-(4-hydroxyphenyl)-2-isocyanoprop-2-enoate + succinate + CO2 + H2O [Pseudomonas aeruginosa, Erwinia amylovora, Erwinia amylovora CFBP1430, Pseudomonas aeruginosa PAK]
Metals and ions: Iron (required) [Pseudomonas aeruginosa, Erwinia amylovora]
Activators (+): ascorbate [Pseudomonas aeruginosa, Erwinia amylovora]
KM: 0.016 mM for (2S)-3-(4-hydroxyphenyl)-2-isocyanopropanoate (pH 7.8, 25°C) [Erwinia amylovora]; 0.023 mM for 2-oxoglutarate (pH 7.8, 25°C) [Pseudomonas aeruginosa]; 0.048 mM for 2-oxoglutarate (pH 7.8, 25°C) [Erwinia amylovora]; 0.093 mM for (2S)-3-(4-hydroxyphenyl)-2-isocyanopropanoate (pH 7.8, 25°C) [Pseudomonas aeruginosa]
kcat: 0.22 s-1 for 2-oxoglutarate (pH 7.8, 25°C) [Erwinia amylovora]; 2.3 s-1 for 2-oxoglutarate (pH 7.8, 25°C) [Pseudomonas aeruginosa]
Function: physiological function (enzyme is involved in biosynthesis of paerucumarin) [Pseudomonas aeruginosa, Erwinia amylovora]
Crystal structure: to 2.0 A resolution. The aromatic ring of the substrate binds in a hydrophobic pocket formed by Met114, Tyr115, and Leu116, with potential contributions from Trp83, as well. The carboxyl group of the tyrosine isonitrile does not interact directly with any positively charged residues [Pseudomonas aeruginosa]
Names used: PAK_03057 [Pseudomonas aeruginosa]; pvcB [Pseudomonas aeruginosa, Erwinia amylovora]

Clarke-Pearson, M.; Brady, S. Paerucumarin, a new metabolite produced by the pvc gene cluster from Pseudomonas aeruginosa (2008), J. Bacteriol., 190, 6927-6930 .
Organisms: Pseudomonas aeruginosa
Natural substrates and products: (2S)-3-(4-hydroxyphenyl)-2-isocyanopropanoate + 2-oxoglutarate + O2 -> (2E)-3-(4-hydroxyphenyl)-2-isocyanoprop-2-enoate + succinate + CO2 + H2O
Function: physiological function (in the biosynthetis of paerucumarin, PvcA generates an isonitrile-functionalized tyrosine, (2S)-3-(4-hydroxyphenyl)-2-isocyanopropanoate, that is oxidized by PvcB to give the unsaturated intermediate compound (2E)-3-(4-hydroxyphenyl)-2-isocyanoprop-2-enoate. Oxidation of this compound to a catechol by PvcC/D, followed by intermolecular cyclization of the catechol and the carboxylate, gives paerucumarin. Pseudomonas aeruginosa strains produced a different ratio of paerucumarin to pseudoverdine. PAO1 produces almost exclusively paerucumarin, while PA14 produces approximately a one-to-one mixture of paerucumarin and pseudoverdine)
Names used: pvcB

Drake, E.; Gulick, A. Three-dimensional structures of Pseudomonas aeruginosa PvcA and PvcB, two proteins involved in the synthesis of 2-isocyano-6,7-dihydroxycoumarin (2008), J. Mol. Biol., 384, 193-205 .
Organisms: Pseudomonas aeruginosa
Protein: pvcB (Q9I1L4) (cf. EC 1.14.20.10)
Function: physiological function (strains harboring a disruption in the pvcB gene are able to grow in iron depleted conditions and to produce pyoverdine)
Crystal structure: structure of the PvcB protein, PvcB is a member of the Fe2+/alpha-ketoglutarate dependent oxygenase family of enzymes. A conformational change to order several loops will accompany the binding of ligands
Cloning: expression in Escherichia coli
Names used: pvcB